# T-box(Phe) regulon

Organism: Bacillus halodurans C-125
Source: RegPrecise 3
Regulator type: RNA regulatory element
Size: 2 genes in 1 operons
Method: comparative genomics reconstruction; positions are relative to the first gene's start codon

Regulated operons:
- pheS-pheT. Element: TGAAAATGCGTGGAA... at -368 (score 103.7). Genes: pheS (BH3111): Phenylalanyl-tRNA synthetase alpha chain (EC 6.1.1.20); pheT (BH3110): Phenylalanyl-tRNA synthetase beta chain (EC 6.1.1.20).

Biological process: Amino acid metabolism
Effector: Phe-tRNA
Regulator family: RF00230
Regulog: T-box(Phe) - Bacillales
